A biosynthetic gene cluster
Organism: Eudoremicrobium malaspinii  (NCBI taxon 3107663)
Biosynthetic class: ribosomal, RiPP (RiPP type Lanthipeptide; Cluster contains a type 2 lanthipeptide biosynthesis protein but dehydration and cyclization not observed in heterologous expression studies, linear phosphorylated final RiPP product ; peptidases EmbA; precursor peptide EmbA, core MVTTFFIPSESDDQFFKK)
Locus: CAKNWM010000002.1, positions 5222259-5226093. Evidence linking the locus to the compound: Heterologous expression [doi:10.1038/s41586-022-04862-3]; Enzymatic assays [doi:10.1038/s41586-022-04862-3]
Annotation: completeness complete, quality high, entry retired (validation failed).

Candidatus Eremiobacterota bacterium MAG (uncultured)

Annotated genes
- EmbA (ETHZIMBSS001_04717): Nif11-like leader peptide family RiPP precursor
- EmbM (ETHZIMBSS001_04718)
- EmbI (ETHZIMBSS001_04719): hypothetical protein

References: doi:10.1038/s41586-022-04862-3

This cluster makes phospeptin (MIBiG BGC0002922).

Compounds
- phospeptin: C101H149N21O36P2S, 2326.9700 Da; class Linear; moieties phosphothreonine; SMILES OC([C@H](CCCCN)NC([C@H](CCCCN)NC([C@@H](NC([C@@H](NC([C@H](CCC(N)=O)NC([C@@H](NC([C@@H](NC([C@H](CO)NC([C@H](CCC(O)=O)NC([C@H](CO)NC([C@@H]1CCCN1C([C@@]([C@@H](C)CC)([H])NC([C@@H](NC([C@@H](NC(C([C@H](OP(O)(O)=O)C)NC([C@@]([C@H](OP(O)(O)=O)C)([H])NC([C@H](C(C)C)NC([C@@H](N)CCSC)=O)=O)=O)=O)CC2=CC=CC=C2)=O)CC3=CC=CC=C3)=O)=O)=O)=O)=O)=O)CC(O)=O)=O)CC(O)=O)=O)=O)CC4=CC=CC=C4)=O)CC5=CC=CC=C5)=O)=O)=O; bioactivity: inhibitor at 14.3 micromolar, cytotoxic at 100.0 micromolar, antibacterial at 50.0 micromolar; structure evidence: Mass spectrometry [doi:10.1038/s41586-022-04862-3]; MS/MS [doi:10.1038/s41586-022-04862-3]; NMR [doi:10.1038/s41586-022-04862-3]